Organism: Mus musculus
Source: PhosphoSitePlus kinase-substrate dataset
Notation: residue and position, then seven residues on each side, with modifiable residues in lower case

Substrates (1):
- Nlrp3 (NLR family, pyrin domain containing 3): Y132 ICKKKKDyCKMYRRH (in vivo)

Kinase: Epha2 (Eph receptor A2)
